Monogalactosyldiacylglycerol (1-(9Z,12Z,15Z)-octadecatrienoyl,2-(7Z,10Z)-hexadecadienoyl, 18:3(9Z,12Z,15Z)/16:2(7Z,10Z)) (cpd30384) in ModelSEED biochemistry

Formed in:
- H2O + Digalactosyldiacylglycerol (1-(9Z,12Z,15Z)-octadecatrienoyl,2-(7Z,10Z)-hexadecadienoyl, 18:3(9Z,12Z,15Z)/16:2(7Z,10Z)) <=> Galactose + Monogalactosyldiacylglycerol (1-(9Z,12Z,15Z)-octadecatrienoyl,2-(7Z,10Z)-hexadecadienoyl, 18:3(9Z,12Z,15Z)/16:2(7Z,10Z)) (rxn34910)
- 4 NADPH + O2 + Oxidizedferredoxin + Monogalactosyldiacylglycerol (1-(9Z,12Z)-octadecadienoyl,2-(7Z,10Z)-hexadecadienoyl, 18:2(9Z,12Z)/16:2(7Z,10Z)) <=> 2 H2O + 4 NADP + Reducedferredoxin + Monogalactosyldiacylglycerol (1-(9Z,12Z,15Z)-octadecatrienoyl,2-(7Z,10Z)-hexadecadienoyl, 18:3(9Z,12Z,15Z)/16:2(7Z,10Z)) (rxn34981)
Consumed in:
- 4 NADPH + O2 + Oxidizedferredoxin + Monogalactosyldiacylglycerol (1-(9Z,12Z,15Z)-octadecatrienoyl,2-(7Z,10Z)-hexadecadienoyl, 18:3(9Z,12Z,15Z)/16:2(7Z,10Z)) <=> 2 H2O + 4 NADP + Reducedferredoxin + Monogalactosyldiacylglycerol (1-(9Z,12Z,15Z)-octadecatrienoyl,2-(4Z,7Z,10Z)-hexadecatrienoyl, 18:3(9Z,12Z,15Z)/16:3(4Z,7Z,10Z)) (rxn34971)
- 4 NADPH + O2 + Oxidizedferredoxin + Monogalactosyldiacylglycerol (1-(9Z,12Z,15Z)-octadecatrienoyl,2-(7Z,10Z)-hexadecadienoyl, 18:3(9Z,12Z,15Z)/16:2(7Z,10Z)) <=> 2 H2O + 4 NADP + Reducedferredoxin + Monogalactosyldiacylglycerol (1-(9Z,12Z,15Z)-octadecatrienoyl,2-(7Z,10Z,13Z)-hexadecatrienoyl, 18:3(9Z,12Z,15Z)/16:3(7Z,10Z,13Z)) (rxn34984)